# dTDP-D-olivose:premithramycin-A3 D-olivosyltransferase
KEGG reaction R09351

Equation
Premithramycin A3 + dTDP-D-olivose <=> 3A-Deolivosylpremithramycin B + dTDP

Compounds
dTDP (C00363, C10H16N2O11P2)
dTDP-D-olivose (C11923, C16H26N2O14P2)
Premithramycin A3 (C12387, C41H52O18)
3A-Deolivosylpremithramycin B (C18710, C47H62O21)

Substrate-product pairs
dTDP / dTDP-D-olivose (RC00005)
Premithramycin A3 / 3A-Deolivosylpremithramycin B (RC00171)

Pathways
Biosynthesis of type II polyketide products (map01057)
Metabolic pathways (map01100)
Biosynthesis of secondary metabolites (map01110)

Modules
Mithramycin biosynthesis, 4-demethylpremithramycinone => mithramycin (M00782)

Enzymes
(EC 2.4.1.-)

Orthologs
glycosyltransferase (mtmGI, K15964)
